EC 3.4.22.64: caspase-11 (BRENDA) (part 4 of 4)
Reaction: strict requirement for Asp at the P1 position and has a preferred cleavage sequence of (Ile/Leu/Val/Phe)-Gly-His-Asp-/-

Protein in Mus musculus C57B6: studied in [Py 2014]
Natural substrates and products in Mus musculus C57B6: cationic channel subunit transient receptor potential channel 1 + H2O -> ? (i.e. TRPC1, plays a role in regulating innate immunity by modulating channel complexes during inflammatory responses) [Py 2014]; other caspases are substrates of caspase-11 [Py 2014]
Substrates and products in Mus musculus C57B6: cationic channel subunit transient receptor potential channel 1 + H2O -> ? [Py 2014]

Protein in Mus musculus C57BL/6 X CBA: Casp4 (P70343) [Wang 1996]
Natural substrates and products in Mus musculus C57BL/6 X CBA: the enzyme may play a very important role in apoptosis and inflammatory responses and may be an upstream regulator of ICE [Wang 1996]

Protein in Mus musculus C57BL/6: gene Casp11 [Kayagaki 2011, Aachoui 2013]; studied in [Case 2013]

Protein in Mus musculus C57BL: Casp4 (P70343) (cf. caspase-4, EC 3.4.22.57) [Ye 2019]
Natural substrates and products in Mus musculus C57BL: gasdermin D + H2O -> ? [Ye 2019]

Protein in Mus musculus C3H/An: Casp4 (P70343) [van de Craen 1997]

Protein in Rattus norvegicus Sprague Dawley: studied in [Huang 2015]

Protein in Mus musculus C57BL6: Casp4 (P70343) (cf. caspase-4, EC 3.4.22.57) [Perlee 2020]

Protein in Mus musculus C57BL/6J: Casp4 (P70343) (cf. caspase-4, EC 3.4.22.57) [Mamantopoulos 2019]

References:
[van de Craen 1997] van de Craen, M.; Vandenabeele, P.; Declercq, W.; van den Brande, I.; van Loo, G.; Molemans, F.; Schotte, P.; van Criekinge, W.; Beyaert, R.; Fiers, W. Characterization of seven murine caspase family members (1997), FEBS Lett., 403, 61-69.
[Wang 1996] Wang, S.; Miura, M.; Jung, Y.K.; Zhu, H.; Gagliardini, V.; Shi, L.; Greenberg, A.H.; Yuan, J. Identification and characterization of Ich-3, a member of the interleukin-1beta converting enzyme (ICE)/Ced-3 family and an upstream regulator of ICE (1996), J. Biol. Chem., 271, 20580-20587.
[Kayagaki 2011] Kayagaki, N.; Warming, S.; Lamkanfi, M.; Vande Walle, L.; Louie, S.; Dong, J.; Newton, K.; Qu, Y.; Liu, J.; Heldens, S.; Zhang, J.; Lee, W.P.; Roose-Girma, M.; Dixit, V.M. Non-canonical inflammasome activation targets caspase-11 (2011), Nature, 479, 117-121.
[Py 2014] Py, B.F.; Jin, M.; Desai, B.N.; Penumaka, A.; Zhu, H.; Kober, M.; Dietrich, A.; Lipinski, M.M.; Henry, T.; Clapham, D.E.; Yuan, J. Caspase-11 controls interleukin-1beta release through degradation of TRPC1 (2014), Cell Rep., 6, 1122-1128.
[Case 2013] Case, C.L.; Kohler, L.J.; Lima, J.B.; Strowig, T.; de Zoete, M.R.; Flavell, R.A.; Zamboni, D.S.; Roy, C.R. Caspase-11 stimulates rapid flagellin-independent pyroptosis in response to Legionella pneumophila (2013), Proc. Natl. Acad. Sci. USA, 110, 1851-1856.
[Aachoui 2013] Aachoui, Y.; Leaf, I.A.; Hagar, J.A.; Fontana, M.F.; Campos, C.G.; Zak, D.E.; Tan, M.H.; Cotter, P.A.; Vance, R.E.; Aderem, A.; Miao, E.A. Caspase-11 protects against bacteria that escape the vacuole (2013), Science, 339, 975-978.
[Huang 2015] Huang, W.; Xie, W.B.; Qiao, D.; Qiu, P.; Huang, E.; Li, B.; Chen, C.; Liu, C.; Wang, Q.; Lin, Z.; Wang, H. Caspase-11 plays an essential role in methamphetamine-induced dopaminergic neuron apoptosis (2015), Toxicol. Sci., 145, 68-79.
[Perlee 2020] Perlee, D.; de Beer, R.; Florquin, S.; van der Poll, T.; van't Veer, C.; de Vos, A.F. Caspase-11 contributes to pulmonary host defense against Klebsiella pneumoniae and local activation of coagulation (2020), Am. J. Physiol. Lung Cell Mol. Physiol., 319, L105-L114.
[Mamantopoulos 2019] Mamantopoulos, M.; Frising, U.C.; Asaoka, T.; van Loo, G.; Lamkanfi, M.; Wullaert, A. El Tor biotype Vibrio cholerae activates the caspase-11-independent canonical Nlrp3 and pyrin inflammasomes (2019), Front. Immunol., 10, 2463.
[Ye 2019] Ye, Z.; Zhang, L.; Li, R.; Dong, W.; Liu, S.; Li, Z.; Liang, H.; Wang, L.; Shi, W.; Malik, A.B.; Cheng, K.T.; Liang, X. Caspase-11 mediates pyroptosis of tubular epithelial cells and septic acute kidney injury (2019), Kidney Blood Press. Res., 44, 465-478.